# Ppp1r3a (protein phosphatase 1, regulatory subunit 3A)

Organism: Rattus norvegicus
Source: PhosphoSitePlus regulatory sites

Modified sites with a known effect (1):
- S67 phosphorylation: TSASRRVsFADSLGF | function: activity, inhibited | note: inhibits glycogen synthase activity | PMID 10973812

Protein type: Membrane protein, integral; Protein phosphatase, regulatory subunit
UniProt: D3ZM60
